RHEA:33383: (S)-malate + UDP-N-acetyl-alpha-D-glucosamine = (S)-malyl N-acetyl-alpha-D-glucosaminide + UDP + H(+)

Left side:
- (S)-malate [(S)-malate(2−)]: CHEBI:15589; formula C4H4O5, charge -2; SMILES O=C([O-])C[C@H](O)C(=O)[O-]
- UDP-N-acetyl-alpha-D-glucosamine [UDP-N-acetyl-α-D-glucosamine(2−)]: CHEBI:57705; formula C17H25N3O17P2, charge -2; SMILES CC(=O)N[C@H]1[C@@H](OP(=O)([O-])OP(=O)([O-])OC[C@H]2O[C@@H](n3ccc(=O)[nH]c3=O)[C@H](O)[C@@H]2O)O[C@H](CO)[C@@H](O)[C@@H]1O
Right side:
- (S)-malyl N-acetyl-alpha-D-glucosaminide [(S)-malyl N-acetyl-α-D-glucosaminide(2−)]: CHEBI:64870; formula C12H17NO10, charge -2; SMILES CC(=O)N[C@H]1[C@@H](O[C@@H](CC(=O)[O-])C(=O)[O-])O[C@H](CO)[C@@H](O)[C@@H]1O
- UDP [UDP(3−)]: CHEBI:58223; formula C9H11N2O12P2, charge -3; SMILES O=c1ccn([C@@H]2O[C@H](COP(=O)([O-])OP(=O)([O-])[O-])[C@@H](O)[C@H]2O)c(=O)[nH]1
- H(+) [hydron]: CHEBI:15378; formula H, charge 1; SMILES [H+]
Reaction SMILES (left to right): O=C([O-])C[C@H](O)C(=O)[O-].CC(=O)N[C@H]1[C@@H](OP(=O)([O-])OP(=O)([O-])OC[C@H]2O[C@@H](N3C=CC(=O)NC3=O)[C@H](O)[C@@H]2O)O[C@H](CO)[C@@H](O)[C@@H]1O>>CC(=O)N[C@H]1[C@@H](O[C@@H](CC(=O)[O-])C(=O)[O-])O[C@H](CO)[C@@H](O)[C@@H]1O.O=C1C=CN([C@@H]2O[C@H](COP(=O)([O-])OP(=O)([O-])[O-])[C@@H](O)[C@H]2O)C(=O)N1.[H+]
Status: approved, chemically balanced.
Cross-references: MetaCyc RXN8J2-1

Enzymes curated in Swiss-Prot (2 proteins, 2 organisms):
- Bacillus anthracis: bshA, N-acetyl-alpha-D-glucosaminyl L-malate synthase (Q81ST7; experimental; PMID:20799687)
- Bacillus subtilis (strain 168): bshA, N-acetyl-alpha-D-glucosaminyl L-malate synthase (P42982; experimental; PMID:20308541, PMID:22569254)

Literature: PMID:20799687, PMID:20308541, PMID:22569254
